Text mining of the figure suggests these Homo sapiens genes: LAT, SYK, VAV1, VAV3, VAV2, RAC1

Caption: Model of signaling pathways by NCRs. After binding to their ligand, NKp46 and NKp30 associate with the adaptors FcεRIγ and/or CD3ζ, while NKp44 binds to DAP12. Furthermore, ITAMs in the adaptor protein intracellular regions are phosphorylated by SFK. Phosphorylated ITAMs activate the tyrosine kinases Syk and/or ZAP70. This recruits and activates downstream molecules such as PLCγ, PI3K, and Vav1/2/3 with the help of LAT. PLCγ further causes Ca2+ influx. PI3K and Vav1 can recruit the small G protein Rac1 and activate the MAPK signaling pathway through cascade phosphorylation of the PAK1–MEK–Erk signaling pathway. In addition, the intracellular region of NKp44 contains an ITIM sequence that may be related to inhibitory signaling, but the specific mechanism is not yet clear.
Paper: Research Progress on NK Cell Receptors and Their Signaling Pathways. Yingying Chen, et al. Mediators Inflamm. 2020;2020:6437057. PMC7396059, F2
Pathway figure: Signaling pathways by NCRs
